MNXR139911: monoprenyl isoflavone epoxidase

Reaction: 7-O-methylluteone epoxide + NADP(+) + H2O = H(+) + 7-O-methylluteone + O2 + NADPH
Mass and charge balanced.
Compounds:
- 7-O-methylluteone epoxide (MNXM147880; metacycM:CPD-15819), C21H20O7, charge 0, SMILES COC1=C(CC2OC2(C)C)C(O)=C2C(=O)C(C3=CC=C(O)C=C3O)=COC2=C1
- NADP(+) (MNXM5; chebi:58349), C21H25N7O17P3, charge -3, SMILES NC(=O)C1=CC=C[N+]([C@@H]2O[C@H](COP(=O)([O-])OP(=O)([O-])OC[C@H]3O[C@@H](N4C=NC5=C4N=CN=C5N)[C@H](OP(=O)([O-])[O-])[C@@H]3O)[C@@H](O)[C@H]2O)=C1
- H2O (WATER; mnx:WATER), H2O, charge 0, SMILES [H]O[H]
- H(+) (MNXM1; mnx:PROTON), H, charge 1, SMILES [H+]
- 7-O-methylluteone (MNXM6135; chebi:27430), C21H20O6, charge 0, SMILES COC1=CC2=C(C(=O)C(C3=C(O)C=C(O)C=C3)=CO2)C(O)=C1CC=C(C)C
- O2 (MNXM735438; chebi:15379), O2, charge 0, SMILES O=O
- NADPH (MNXM738702; chebi:57783), C21H26N7O17P3, charge -4, SMILES NC(=O)C1=CN([C@@H]2O[C@H](COP(=O)([O-])OP(=O)([O-])OC[C@H]3O[C@@H](N4C=NC5=C4N=CN=C5N)[C@H](OP(=O)([O-])[O-])[C@@H]3O)[C@@H](O)[C@H]2O)C=CC1
EC numbers: 1.14.99.34 (monoprenyl isoflavone epoxidase)

The same reaction in each source database:
- MetaCyc 1.14.99.34-RXN: 7-O-methylluteone + dioxygen + NADPH + H+ => 7-O-methylluteone epoxide + H2O + NADP+
- ModelSEED rxn43641: NADPH + O2 + H+ + 7-O-Methylluteone = H2O + NADP + 7-O-methylluteone epoxide
